DFFB (Homo sapiens): relations recorded in Comparative Toxicogenomics Database
Pathway Commons computed the links between genes from records about chemicals. Many just mean that two genes share a chemical or a treatment in the cited papers.

DFFB catalyses a step that precedes the step catalysed by IL1B [PMID 31401084].
DFFB changes the state of ATP5PF [PMID 15949477, 31401084]; BCL2 [PMID 17136320, 31401084]; BID [PMID 19464277, 23660334, 31401084]; CASP3 [PMID 19464277, 23660334, 26884717, 31401084]; IL2 [PMID 22429591, 31401084]; MMP2 [PMID 11929863, 17561096, 31401084]; PARP1 [PMID 24100277, 31401084]; PRNP [PMID 19697239, 31401084]; PTK2 [PMID 16124896, 17888894, 19464277, 22440610, 22710416, 23660334 and 2 more]; TP53 [PMID 17136320, 22886373, 31401084].
DFFB controls consumption of ethanol [PMID 31401084].
DFFB controls expression of CASP3 [PMID 31401084]; CASP6 [PMID 31401084]; H2AX [PMID 31401084].
DFFB controls production of reactive oxygen species [PMID 31401084].
DFFB has its expression controlled by CDKN1A [PMID 18483502]; INS [PMID 28628672].
DFFB has its state changed by ABCC1 [PMID 12018890, 23052202, 26598702]; AQP9 [PMID 15336539, 16968895, 19100828, 23563754, 25953102, 26598702]; CSF3 [PMID 22940758, 26598702]; SLC2A1 [PMID 17064664, 26598702].
DFFB is affected by 2,3,7,8-tetrachlorodibenzodioxine [PMID 20106945, 21632981]; 2-methylcholine [PMID 21179406]; 2-naphthylamine [PMID 18247414]; 3-isobutyl-1-methyl-7H-xanthine [PMID 28628672]; 4-hydroxynon-2-enal [PMID 12419474]; 5-aza-2'-deoxycytidine [PMID 17630775]; Aflatoxin B2 alpha [PMID 30157460]; Arsenic [PMID 19962721]; Arsenic Trioxide [PMID 17530438, 26598702]; Copper [PMID 20971185, 30911355]; N(alpha)-methyl-L-tryptophan [PMID 31054353]; Nicotine [PMID 18247414]; aflatoxin B1 [PMID 21632981, 30157460]; all-trans-retinoic acid [PMID 33167477]; alpha phellandrene [PMID 25075043]; antimycin A [PMID 33512557]; atrazine [PMID 22378314]; azoxystrobin [PMID 33512557]; benzo[a]pyrene [PMID 18247414, 20064835]; bisphenol A [PMID 22576693, 25181051]; bisphenol F [PMID 28628672]; calcitriol [PMID 21592394]; chelator [PMID 30911355]; cisplatin [PMID 18483502, 24280081, 27392435]; copper(II) sulfate [PMID 19549813].
DFFB is affected by cyclosporin A [PMID 25562108]; deguelin [PMID 33512557]; dexamethasone [PMID 28628672]; dicrotophos [PMID 28302478]; disodium selenite [PMID 18175754]; fenpyroximate [PMID 33512557]; fluoride salt [PMID 19962721]; genistein [PMID 15256057]; hydroquinone [PMID 31256213]; indometacin [PMID 28628672]; leflunomide [PMID 28988120]; methotrexate [PMID 18483502]; motexafin gadolinium [PMID 16357179]; paracetamol [PMID 29067470, 33387578]; picoxystrobin [PMID 33512557]; quercetin [PMID 21632981]; rotenone [PMID 33512557]; sodium arsenite [PMID 28595984]; sodium dodecyl sulfate [PMID 31734321]; sulindac [PMID 15946692]; tebufenpyrad [PMID 33512557]; tert-butyl hydroperoxide [PMID 12419474]; testosterone [PMID 21592394]; valproic acid [PMID 29154799]; zinc acetate [PMID 16357179].